Pathway figure: Production of Tartrates by Cyanide-Mediated Dimerization of Glyoxylate: A Potential Abiotic Pathway to the Citric Acid Cycle
Paper: Production of Tartrates by Cyanide-Mediated Dimerization of Glyoxylate: A Potential Abiotic Pathway to the Citric Acid Cycle. Christopher Butch, et al. J Am Chem Soc. 2013 Sep 11;135(36):13440-13445. PMC3777280, S4

Caption: The three pathways shown above account for all observed side products, including isotopically labeled side products.
